Organism: Oryza sativa

Steps in order:

1. 4-coumaroyl-CoA+H2O+coumaroyl-CoA+malonyl-CoA->coenzyme A+CO2+p-coumaroyltriacetate
Coumaroyl-CoA is converted into p-coumaroyltriacetate by enzymatic activity of an unknown gene product.
4-coumaroyl-CoA + H2O + coumaroyl-CoA + Mal-CoA → CO2 + p-coumaroyltriacetate + CoA-SH
Location: cytosol
Where:
  Mal-CoA = malonyl-CoA(5-)
  CoA-SH = coenzyme A(4-)
Followed by: step 4, step 2

2. 4-coumaroyl-CoA+coumaroyl-CoA+malonyl-CoA->bis-noryangonin+coenzyme A+CO2
Coumaroyl-CoA is converted into bis-noryangonin by enzymatic activity of chalcone synthase.
4-coumaroyl-CoA + coumaroyl-CoA + Mal-CoA → bis-noryangonin + CO2 + CoA-SH
Location: cytosol
Catalyst: chalcone synthase (LOC_OS07G11440.1) (CHS2), acyltransferase activity, transferring groups other than amino-acyl groups (EC 2.3.1)
Followed by: step 3

3. 4-coumaroyl-CoA+malonyl-CoA+coumaroyl-CoA->resveratrol+coenzyme A+CO2
Coumaroyl-CoA is converted into resvertrol by enzymatic activity of an unknown gene product.
4-coumaroyl-CoA + Mal-CoA + coumaroyl-CoA → resveratrol + CO2 + CoA-SH
Location: cytosol

4. p-coumaroyltriacetate->p-coumaroyltriacetic acid lactone+H2O
p-coumaroyltriacetate → p-coumaroyltriacetic acid lactone + H2O
Location: cytosol

Members (1): CHS2

Name of the pathway: Resveratrol biosynthesis
Plant Reactome R-OSA-1119630; GO: stilbene biosynthetic process (GO:0009811)

Part of: Secondary metabolism

Resveratrol biosynthesis: Resveratrol (3,5,4'-trihydroxystilbene) is a polyphenol reported mainly in plant genera Vitis, Arachis and Pinus.
Developed by Gramene.org